nervous system development enabled by msantd2 Drer
GO-CAM causal activity model. Organism: Danio rerio.

Activities:
1. activity of msantd2 [mutant phenotype: PMID 35980103]
   is causally upstream of or within nervous system development [mutant phenotype: PMID 35980103]

Gene products: msantd2